EC 1.10.3.2: laccase (BRENDA) (part 5 of 24)
Reaction: 4 benzenediol +
Temperature optimum in Thermus thermophilus: 60 °C (reaction time: 180 min) [Kumari 2018]; 90 °C (reactions time: less than 1 h) [Kumari 2018]; 92 °C (at pH 5.0, maximal activity for 2,2'-azinobis (3-ethylbenzthiazoline-6-sulfonate)) [Miyazaki 2005]; 90 °C (wild-type enzyme and mutant enzymes D394E, D394M and D394R) [Zhang 2021b]; 90 °C (wild-type and K428L, K428M, K428R and K428E mutant enzymes) [BRENDA reference 765102]
Temperature range in Thermus thermophilus: 40-85 °C (40°C: about 40% of maximal activity, 85°C: about 55% of maximal activity) [Kumari 2018]
Thermal stability in Thermus thermophilus: 65 °C (the enzyme undergoes slow partial unfolding and thermal inactivation above 65°C, making it unsuitable for long incubations above this temperature) [Kumari 2018]; 80 °C (half-life: more than 14 h) [Miyazaki 2005]; 80 °C (4 h, wild-type enzymed retains 80% of its activity. The thermal stability of D394R mutant decreases significantly, with the residual activity of 15% after 4 h) [Zhang 2021b]; 80 °C (0-4 h, residual enzymatic activity decreases with the increase of the incubation time. The wild-type, K428M, K428E and K428R enzymes remain 70% of corresponding initial activity after incubated for 4 h. The K428L mutant is most affected, only 30% of the initial activity is retained after 4 h) [BRENDA reference 765102]
Crystal structure in Thermus thermophilus: two-domain-type by sitting-drop vapour-diffusion method, mixing of 0.001 ml of a protein solution, containing 8.5 mg/ml protein, with 0.001 ml of reservoir solution, containing 0.2 M potassium chloride, 0.05 M HEPES, pH 7.5, and 35% v/v pentaerythritol propoxylate, at 20°C, X-ray diffraction structure determination and analysis at 1.7 A resolution, single-wavelength anomalous diffraction technique using Cu atoms [Komori 2009]
Cloning in Thermus thermophilus: expression of a His-tagged two-type domain laccase, lacking the signal sequence domain, in Escherichia coli strain BL21(DE3) [Komori 2009]; overexpression in Escherichia coli [Kumari 2018]; by signal peptide prediction, the enzyme is assumed to be a secretory protein starting from Gln23. The DNA encoding the mature protein is then cloned and expressed in Escherichia coli BL21 (DE3). The recombinant enzyme, expressed as an apoprotein, is dialyzed against copper-containing buffer to yield a holoprotein [Miyazaki 2005]; expression in Escherichia coli BL21(DE3) [Zhang 2021b]; expression in Escherichia coli BL21 [BRENDA reference 765102]
Purification in Thermus thermophilus: recombinant His-tagged two-type domain laccase from Escherichia coli strain BL21(DE3) by heat treatment, centrifugation, nickel affinity chromatography, and ultrafiltration [Komori 2009]
Application in Thermus thermophilus: the enzyme may be used in a variety of biotechnological applications, including textile dye bleaching, pulp bleaching, bioremediation, polymer synthesis and biosensors [Komori 2009]; industry (the enzyme decoloures up to six different industrial dyes, with or without the use of redox mediators such as ABTS) [Kumari 2018]
Names used in Thermus thermophilus: Benzenediol:oxygen oxidoreductase [Komori 2009]; TthLAC [Kumari 2018]; TTC1370 [Miyazaki 2005]; lacTT [Zhang 2021b]

Protein in Escherichia coli: studied in [Li 2007, Khatami 2022]; cueO (P36649) (bifunctional copper oxidase and laccase, cf. EC 1.16.3.4) [Komori 2016, Kajikawa 2012, Kataoka 2013, Kataoka 2011, Djoko 2010, Kataoka 2007, Cortes 2015, Wang 2018]; cueO (P36649) (enzyme additionally displays copper oxidase activity, reaction of EC 1.16.3.4) [Kim 2001]
Substrates and products in Escherichia coli: 2,2'-azinobis(3-ethylbenzthiazoline-6-sulfonate) + O2 -> ? [Kajikawa 2012, Kataoka 2011, Kim 2001, Kataoka 2007, Wang 2018]; 2,2'-azinobis(3-ethylbenzthiazoline-6-sulfonate) + O2 -> ? (i.e. ABTS) [Kataoka 2013]; 2,5-diaminotoluene + O2 -> ? [Kataoka 2013]; 2,6-dimethoxyphenol + H2O -> ? [Djoko 2010, Kim 2001, Kataoka 2007, Cortes 2015]; 2,3-dihydroxybenzoic acid + O2 -> ? [Kim 2001]; 3,4-dihydroxybenzoic acid + O2 -> ? [Kim 2001]; 3-hydroxyanthranilic acid + O2 -> ? [Kim 2001]; enterobactin + O2 -> ? [Kim 2001]; presence of Fe2+ reduces the apparent phenoloxidase activity, Cu(II) enhances this activity six- to sevenfold [Kim 2001]; p-phenylenediamine + O2 -> ? + H2O [Kim 2001, Kataoka 2007]; syringaldazine + O2 -> ? [Kim 2001]; catechol + O2 -> 1,2-benzoquinone + H2O [Kataoka 2007]
Metals and ions in Escherichia coli: copper (low copper occupancy in apo-CueO and slow copper reconstitution process in CueO with exogenous copper are demonstrated. These observations well explain the copper dependence of CueO oxidase activity) [Li 2007]; copper (the affinity of site T4 for CuII shows a KD of 0.0055 microM) [Djoko 2010]; copper (contains six copper atoms per polypeptide chain and displays optical and electron paramagnetic resonance spectra consistent with the presence of type 1, type 2, and type 3 copper centers. The addition of copper leads to immediate and reversible changes in the optical and electron paramagnetic resonance spectra of the protein, as well as decreased thermal stability of the enzyme and stimulates both the phenoloxidase and ferroxidase activities) [Kim 2001]
Activators (+) in Escherichia coli: acetate (the oxidizing activity of CueO for ABTS is enhanced by the addition of up to 300 mM acetate ion, although it decreases at higher concentrations) [Komori 2016]
KM in Escherichia coli: 1.3 mM for 2,2'-azinobis(3-ethylbenzthiazoline-6-sulfonate) (mutant D439A/M510L, pH 5.5, temperature not specified in the publication) [Kataoka 2013]; 1.4 mM for 2,2'-azinobis(3-ethylbenzthiazoline-6-sulfonate) (mutant P444A/M510Q, pH 5.5, temperature not specified in the publication) [Kataoka 2013]; 4.2 mM for 2,5-diaminotoluene (mutant M510L, pH 5.5, temperature not specified in the publication) [Kataoka 2013]; 5.5 mM for 2,5-diaminotoluene (mutant D439A/M510L, pH 5.5, temperature not specified in the publication) [Kataoka 2013]; 6.7 mM for 2,5-diaminotoluene (mutant D439A/P444A, pH 5.5, temperature not specified in the publication) [Kataoka 2013]; 9.3 mM for 2,5-diaminotoluene (mutant P444A, pH 5.5, temperature not specified in the publication) [Kataoka 2013]; 12 mM for 2,5-diaminotoluene (mutant D439A, pH 5.5, temperature not specified in the publication) [Kataoka 2013]; 12 mM for 2,5-diaminotoluene (wild-type, pH 5.5, temperature not specified in the publication) [Kataoka 2013]; 14 mM for 2,5-diaminotoluene (mutant P444A/M510Q, pH 5.5, temperature not specified in the publication) [Kataoka 2013]; 0.02 mM for syringaldazine (pH 5, 30°C) [Kim 2001]; 0.04 mM for enterobactin (pH 5, 30°C) [Kim 2001]; 0.29 mM for 2,3-Dihydroxybenzoic acid (pH 5, 30°C) [Kim 2001]; 0.43 mM for 3,4-dihydroxybenzoic acid (pH 5, 30°C) [Kim 2001]; 0.69 mM for 3-hydroxyanthranilic acid (pH 5, 30°C) [Kim 2001]; 2.12 mM for 2,6-dimethoxyphenol (pH 5, 30°C) [Kim 2001]; 2.5 mM for 2,2'-azinobis(3-ethylbenzthiazoline-6-sulfonate) (pH 5, 30°C) [Kim 2001]; 3.2 mM for p-phenylenediamine (pH 5, 30°C) [Kim 2001]; 1.8 mM for 2,6-dimethoxyphenol (region Pro357-His406 deletion mutant, presence of 1 mM Cu2+, pH 5.5, 25°C) [Kataoka 2007]; 2.5 mM for 2,6-dimethoxyphenol (wild-type, presence of 1 mM Cu2+, pH 5.5, 25°C) [Kataoka 2007]; 6.4 mM for 2,2'-azinobis(3-ethylbenzthiazoline-6-sulfonate) (wild-type, presence of 1 mM Cu2+, pH 5.5, 25°C) [Kataoka 2007]; 6.5 mM for 2,2'-azinobis(3-ethylbenzthiazoline-6-sulfonate) (wild-type, pH 5.5, 25°C) [Kataoka 2007]; 11 mM for 2,2'-azinobis(3-ethylbenzthiazoline-6-sulfonate) (region Pro357-His406 deletion mutant, presence of 1 mM Cu2+, pH 5.5, 25°C) [Kataoka 2007]; 12 mM for 2,2'-azinobis(3-ethylbenzthiazoline-6-sulfonate) (region Pro357-His406 deletion mutant, pH 5.5, 25°C) [Kataoka 2007]; 90 mM for p-phenylenediamine (region Pro357-His406 deletion mutant, pH 5.5, 25°C) [Kataoka 2007]; 375 mM for p-phenylenediamine (wild-type, pH 5.5, 25°C) [Kataoka 2007]
KM in Escherichia coli: 1.88 mM for 2,2'-azinobis(3-ethylbenzthiazoline-6-sulfonate) (mutant G304K, pH 5.5, 25°C) [Wang 2018]; 3.79 mM for 2,2'-azinobis(3-ethylbenzthiazoline-6-sulfonate) (wild-type, pH 5.5, 25°C) [Wang 2018]
kcat in Escherichia coli: 1.1 s-1 for 2,2'-azinobis(3-ethylbenzthiazoline-6-sulfonate) (mutant P444A/M510Q, pH 5.5, temperature not specified in the publication) [Kataoka 2013]; 3-6 s-1 for 2,5-diaminotoluene (mutant M510L, pH 5.5, temperature not specified in the publication) [Kataoka 2013]; 3.2 s-1 for 2,5-diaminotoluene (mutant D439A/M510Q, pH 5.5, temperature not specified in the publication) [Kataoka 2013]; 11 s-1 for 2,5-diaminotoluene (mutant P444A/M510Q, pH 5.5, temperature not specified in the publication) [Kataoka 2013]; 16 s-1 for 2,5-diaminotoluene (mutant D439A/P444A/M510Q, pH 5.5, temperature not specified in the publication) [Kataoka 2013]; 19 s-1 for 2,5-diaminotoluene (wild-type, pH 5.5, temperature not specified in the publication) [Kataoka 2013]; 25 s-1 for 2,5-diaminotoluene (mutant P444A/M510Q, pH 5.5, temperature not specified in the publication) [Kataoka 2013]; 105 s-1 for 2,5-diaminotoluene (mutant P444A, pH 5.5, temperature not specified in the publication) [Kataoka 2013]; 137 s-1 for 2,2'-azinobis(3-ethylbenzthiazoline-6-sulfonate) (mutant D439A/M510L, pH 5.5, temperature not specified in the publication) [Kataoka 2013]; 233 s-1 for 2,5-diaminotoluene (mutant D439A/P444A, pH 5.5, temperature not specified in the publication) [Kataoka 2013]; 366 s-1 for 2,5-diaminotoluene (mutant D439A, pH 5.5, temperature not specified in the publication) [Kataoka 2013]; 832 s-1 for 2,5-diaminotoluene (mutant D439A/M510L, pH 5.5, temperature not specified in the publication) [Kataoka 2013]; 0.98 s-1 for 2,2'-azinobis(3-ethylbenzthiazoline-6-sulfonate) (wild-type, pH 5.5, 25°C) [Kataoka 2011]; 5.7 s-1 for 2,2'-azinobis(3-ethylbenzthiazoline-6-sulfonate) (mutant P444I, pH 5.5, 25°C) [Kataoka 2011]; 8.7 s-1 for 2,2'-azinobis(3-ethylbenzthiazoline-6-sulfonate) (mutant P444A, pH 5.5, 25°C) [Kataoka 2011]; 10 s-1 for 2,2'-azinobis(3-ethylbenzthiazoline-6-sulfonate) (mutant P444L, pH 5.5, 25°C) [Kataoka 2011]; 15 s-1 for 2,2'-azinobis(3-ethylbenzthiazoline-6-sulfonate) (region Pro357-His406 deletion plus D439A/P444A mutant, pH 5.5, 25°C) [Kataoka 2011]; 17 s-1 for 2,2'-azinobis(3-ethylbenzthiazoline-6-sulfonate) (mutant D439A, pH 5.5, 25°C) [Kataoka 2011]; 17 s-1 for 2,2'-azinobis(3-ethylbenzthiazoline-6-sulfonate) (region Pro357-His406 deletion plus P444A mutant, pH 5.5, 25°C) [Kataoka 2011]; 23 s-1 for 2,2'-azinobis(3-ethylbenzthiazoline-6-sulfonate) (region Pro357-His406 deletion plus P444A mutant, pH 5.5, 25°C) [Kataoka 2011]; 38 s-1 for 2,2'-azinobis(3-ethylbenzthiazoline-6-sulfonate) (region Pro357-His406 deletion mutant, pH 5.5, 25°C) [Kataoka 2011]
kcat in Escherichia coli: 40 s-1 for 2,2'-azinobis(3-ethylbenzthiazoline-6-sulfonate) (mutant D439A/P444A, pH 5.5, 25°C) [Kataoka 2011]; 50 s-1 for 2,2'-azinobis(3-ethylbenzthiazoline-6-sulfonate) (region Pro357-His406 deletion plus P444G mutant, pH 5.5, 25°C) [Kataoka 2011]; 147 s-1 for 2,2'-azinobis(3-ethylbenzthiazoline-6-sulfonate) (region Pro357-His406 deletion plus D439A mutant, pH 5.5, 25°C) [Kataoka 2011]
Specific activity in Escherichia coli: 0.052 µmol/min/mg (wild-type, phosphate buffer, pH 6, 25°C) [Kajikawa 2012]; 0.14 µmol/min/mg (wild-type, citrate buffer, pH 5.5, 25°C) [Kajikawa 2012]; 0.42 µmol/min/mg (wild-type, acetate buffer, pH 5.5, 25°C) [Kajikawa 2012]; 4 µmol/min/mg (substrate 2,2'-azinobis(3-ethylbenzthiazoline-6-sulfonate), pH 5, 30°C) [Kim 2001]; 0.45 µmol/min/mg (substrate 2,2'-azinobis(3-ethylbenzthiazoline-6-sulfonate), wild-type, pH 5.5, 25°C) [Kataoka 2007]; 0.53 µmol/min/mg (substrate p-phenylendiamine, wild-type, pH 5.5, 25°C) [Kataoka 2007]; 4.6 µmol/min/mg (substrate p-phenylendiamine, region Pro357-His406 deletion mutant, pH 5.5, 25°C) [Kataoka 2007]; 12 µmol/min/mg (substrate catechol, wild-type, presence of 1 mM Cu2+, pH 5.5, 25°C) [Kataoka 2007]; 15 µmol/min/mg (substrate 2,2'-azinobis(3-ethylbenzthiazoline-6-sulfonate), region Pro357-His406 deletion mutant, pH 5.5, 25°C) [Kataoka 2007]; 16 µmol/min/mg (substrate 2,2'-azinobis(3-ethylbenzthiazoline-6-sulfonate), wild-type, presence of 1 mM Cu2+, pH 5.5, 25°C) [Kataoka 2007]; 19 µmol/min/mg (substrate p-phenylendiamine, wild-type, presence of 1 mM Cu2+, pH 5.5, 25°C) [Kataoka 2007]; 20 µmol/min/mg (substrate p-phenylendiamine, region Pro357-His406 deletion mutant, presence of 1 mM Cu2+, pH 5.5, 25°C) [Kataoka 2007]; 29 µmol/min/mg (substrate 2,6-dimethoxyphenol, wild-type, presence of 1 mM Cu2+, pH 5.5, 25°C) [Kataoka 2007]; 30 µmol/min/mg (substrate 2,6-dimethoxyphenol, region Pro357-His406 deletion mutant, presence of 1 mM Cu2+, pH 5.5, 25°C) [Kataoka 2007]; 34 µmol/min/mg (substrate 2,2'-azinobis(3-ethylbenzthiazoline-6-sulfonate), region Pro357-His406 deletion mutant, presence of 1 mM Cu2+, pH 5.5, 25°C) [Kataoka 2007]; 52 µmol/min/mg (substrate catechol, region Pro357-His406 deletion mutant, presence of 1 mM Cu2+, pH 5.5, 25°C) [Kataoka 2007]
Function in Escherichia coli: physiological function (in order to act as a phenol oxidase, a T4 copper atom must be in place to mediate electron transfer between the buried T1 copper center and the organic substrates. The lability of this copper center restricts optimal phenol oxidase activity to the micro- to nanomolar concentration range for available Cuaq2+. This suggests that CueO cannot function as a phenol oxidase in vivo) [Djoko 2010]; metabolism (the three copper sites play related but distinct roles in CueO oxidase activities. The internal Cu5 site is part of the essential electron transfer pathway connecting surface-exposed sites Cu6 and Cu7 to site T1. Both Cu6 and Cu7 are dominant substrate-docking-oxidation sites on the protein surface. The two surface-exposed sites Cu6 and Cu7 are the direct substrate-docking-oxidation sites for both oxidase functions and buried site Cu5 channels electrons from the oxidations to the Type 1 site of the multicopper oxidase machinery) [Cortes 2015]
Variants in Escherichia coli: Q106F (mutation enhanced CueO oxidation activity) [Li 2007]; D507A (about 10% increase in specific activity activity) [Kajikawa 2012]; D507N (about 80% increase in specific activity activity) [Kajikawa 2012]; E506A (mutation results in the formation of a compensatory hydrogen bond network with one or two extra water molecules) [Kajikawa 2012]; E506D (about 20% decrease in specific activity activity) [Kajikawa 2012]; E506I (mutation results in the complete shutdown of the hydrogen bond network leading to loss of enzymatic activities) [Kajikawa 2012]; E506Q (mutation results in the hydrogen bond network without the proton transport function) [Kajikawa 2012]; D439A (3.8-4.2 copper atoms per protein molecule, similar to wild-type, redox potential is 0.43 V compared to 0.36 for wild-type) [Kataoka 2013]; D439A/M510L (140fold and 44fold increases in the kcat values for ABTS and 2,5-diaminotoluene, redox potential is 0.39 V) [Kataoka 2013]; D439A/M510Q (redox potential of the mutant s 0.21 V) [Kataoka 2013]; D439A/P444A (40fold increase in the ABTS-oxidizing activity, redox potential is 0.46 V) [Kataoka 2013]; D439A/P444A/M510L (T1 copper in the triple mutant cannot be fully oxidized resulting in loss of enzymatic activities) [Kataoka 2013]; D439A/P444A/M510Q (redox potential of the mutant was 0.26 V and high enzymatic activities are not attained) [Kataoka 2013]; M510L (3.8-4.2 copper atoms per protein molecule, similar to wild-type, redox potential is 0.40 V) [Kataoka 2013]; M510Q (3.8-4.2 copper atoms per protein molecule, similar to wild-type, redox potential is 0.23 V) [Kataoka 2013]; P444A (3.8-4.2 copper atoms per protein molecule, similar to wild-type, redox potential is 0.43 V) [Kataoka 2013]; P444A/M510L (enzymatic activities similar to wild-type) [Kataoka 2013]; P444A/M510Q (3.4 copper atoms per protein molecule, similar to wild-type, redox potential is 0.21 V, no oxidizing activity of ABTS is observed) [Kataoka 2013]; D439A (positive shift in the redox potential of this copper center and enhanced oxidase activity) [Kataoka 2011]; mutations at Pro444 to construct a second NH-S hydrogen bond between the backbone amide and coordinating Cys500 thiolate of the type I copper result in positive shifts in the redox potential of this copper center and enhanced oxidase activity in CueO. Pro444 mutations limit the incorporation of copper ions into the trinuclear copper center. The activities of both CueO and the region Pro357-His406 deletion mutant are also enhanced by mutations to break down the hydrogen bond between the imidazole group of His443 that is coordinated to the type I copper and the beta-carboxy group of Asp439 that is located in the outer sphere of the type I copper center. The characteristics of the Cu(II)-S(Cys) bond are only minimally perturbed by mutations involving formation or disruption of a hydrogen bond from the coordinating groups to the type I copper [Kataoka 2011]
Variants in Escherichia coli: P444A (positive shift in the redox potential of this copper center and enhanced oxidase activity) [Kataoka 2011]; P444A/D439A (mutation leads to a synergetic effect of the positive shift in the redox potential of the type I copper center and the increase in enzyme activity) [Kataoka 2011]; P444G (mutation results in positive shifts in the redox potential of this copper center and enhanced oxidase activity in CueO and in the region Pro357-His406 deletion mutant lacking a methionine-rich helical segment that covers the substrate-binding site) [Kataoka 2011]; P444I (positive shift in the redox potential of this copper center and enhanced oxidase activity) [Kataoka 2011]; P444L (positive shift in the redox potential of this copper center and enhanced oxidase activity) [Kataoka 2011]; deletion of the region Pro357-His406 comprising a methionine-rich helical segment that covers the substrate-binding site and replacement with a Gly-Gly linker. The scaffold of the CueO molecule and metal-binding sites are reserved in the mutant. The high thermostability of the protein molecule and its spectroscopic and magnetic properties are also conserved after truncation. The cuprous oxidase activity of the mutant is reduced to about 10% that of recombinant CueO due to the decrease in the affinity of the labile Cu site for Cu(I) ions [Kataoka 2007]; D360M (mutation at sites Cu5) [Cortes 2015]; M355L/D360N (mutation at sites Cu5) [Cortes 2015]; M358S/M362S (mutation at sites Cu6) [Cortes 2015]; M358S/M362S/M364S/M368S (mutations at sites Cu6,7) [Cortes 2015]; M364S/M368S (mutation at sites Cu7) [Cortes 2015]; G304K (mutant shows about 2.7fold increased the laccase activity. Movements of the regulatory loop combined with the changes of the methionine-rich region may uncover the T1 Cu site allowing greater access of the substrate) [Wang 2018]
pH optimum in Escherichia coli: 7.5 (region Pro357-His406 deletion mutant) [Kataoka 2007]; 8 (wild-type) [Kataoka 2007]
Temperature optimum in Escherichia coli: 75 °C (above 75°C, both wild-type and region Pro357-His406 deletion mutant) [Kataoka 2007]
Thermal stability in Escherichia coli: 50 °C (30 min, no loss of activity, both wild-type and region Pro357-His406 deletion mutant) [Kataoka 2007]; 60 °C (30 min, 50% loss of activity, both wild-type and region Pro357-His406 deletion mutant) [Kataoka 2007]
Crystal structure in Escherichia coli: four CueO crystal structures are determined at different copper concentrations [Li 2007]; the acetate-bound form of the type II copper is found in the X-ray structure of CueO crystallized in acetate buffer in addition to the conventional OH(-)-bound form as the major resting form. When CueO is crystallized in citrate buffer, the OH(-)-bound form is present exclusively [Komori 2016]; structure of the region Pro357-His406 deletion mutant, to 1.81 A resolution [Kataoka 2007]; structure of G304K mutant at 1.49 A resolution. The mutant shows dramatic conformational changes in methionine-rich helix and the relative regulatory loop. In the structure of Cu-soaked enzyme, the addition of Cu ions induces further conformational changes in the regulatory loop and methionine-rich helix as a result of the new Cu-binding sites on the enzyme's surface [Wang 2018]
Cloning in Escherichia coli: expression in Escherichia coli [Li 2007, Djoko 2010]
Renaturation in Escherichia coli: incubation of apo-CueO with excess CuSO4 (10 equiv) in Mops buffer (pH 7) in the presence of GSH (1 mM) at 4°C leads to incorporation of copper ions [Djoko 2010]
Application in Escherichia coli: environmental protection (laccases are very important in removing environmental pollutants, detoxification from wastewater) [Khatami 2022]; industry (application of laccases in chemical processes and industrial usages, such as bioremediation, nanobiotechnology, woodworking industries, bleaching of paper pulp, dyeing in the textile industry) [Khatami 2022]
Names used in Escherichia coli: laccase CueO [Li 2007]; CueO [Komori 2016, Kajikawa 2012, Kataoka 2013, Kataoka 2011, Kataoka 2007, Cortes 2015, Wang 2018]; YacK [Komori 2016, Kajikawa 2012, Kataoka 2013, Kataoka 2011, Kataoka 2007, Cortes 2015, Wang 2018]

Protein in Bacillus subtilis: studied in [Martins 2002, Melo 2007, Durao 2008a, Qiao 2017]; strains AH3517, AH3522, and LOM401 [Durao 2006]; strains AH3517 containing pLOM10, AH3547 and AH3560 [Durao 2008b]; gene cotA [Gupta 2010]; C6KEH7, cotA (P07788) [Guan 2018]
Substrates and products in Bacillus subtilis: 2,2'-azinobis(3-ethylbenzothiazoline-6-sulfonic acid) + O2 -> ? [Martins 2002, Durao 2006]; syringaldazine + O2 -> ? [Martins 2002, Durao 2006, Durao 2008a, Durao 2008b, Guan 2018]; 2,6-dimethoxyphenol + O2 -> 3,3',5,5'-tetramethoxy-4-diphenoquinone + H2O [Durao 2006]; K4(FeCN6) + O2 -> ? [Durao 2006]; syringaldazine + H2O -> (not stated) [Melo 2007]; 2,2'-azinobis(3-ethylbenzthiazoline-6-sulfonate) + O2 -> ? [Durao 2008a]; 2,6-dimethoxyphenol + O2 -> ? [Durao 2008a, Durao 2008b]; K4Fe(CN)6 + O2 -> ? [Durao 2008a]; 2,2'-azino-bis(3-ethylbenzthiazoline-6-sulfonic acid) + O2 -> ? [Durao 2008b]; 4 2,2'-azino-bis(3-ethylbenzthiazoline-6-sulfonic acid) + O2 -> ? [Gupta 2010]; 4 4-hydroxy-3,5-dimethoxy-benzaldehyde azine + O2 -> ? [Gupta 2010]; reactive blue 19, reactive black 5 and indigo carmine cand be efficiently decolorized by the purified laccase in the presence of a mediator 2,2-azino-bis-(3-ethylbenzthiazoline-6-sulfonic acid) [Qiao 2017]; 2,2'-azino-bis(3-ethylbenzothiazoline-6-sulfonic acid) + O2 -> ? [Guan 2018]
Metals and ions in Bacillus subtilis: Cu2+ (multicopper enzyme, the T1 copper centre clearly plays a key role) [Durao 2006]; copper (copper content of recombinant CotA laccase from Bacillus subtilis produced by Escherichia coli cells is shown to be strongly dependent on the presence of copper and oxygen in the culture media. In copper-supplemented media, a switch from aerobic to microaerobic conditions leads to the synthesis of a recombinant holoenzyme, while the maintenance of aerobic conditions results in the synthesis of a copper-depleted population of proteins. Strikingly, cells grown under microaerobic conditions accumulate up to 80fold more copper than aerobically grown cells. In vitro copper incorporation into apoenzymes is monitored by optical and electron paramagnetic resonance spectroscopy. This analysis reveals that copper incorporation into CotA laccase is a sequential process, with the type 1 copper center being the first to be reconstituted, followed by the type 2 and the type 3 copper centers) [Durao 2008a]; Cu2+ (a copper enzyme, the wild-type enzyme contains 3.7 mol Cu2+ per mol of enzyme, mutants I494A and L386A contain 4.0 mol copper per mol of enzyme. Binding structures in wild-type and mutant enzymes I494A and L386A, analysis of crystal structures and simulation, overview) [Durao 2008b]; copper (multicopper enzyme) [Guan 2018]
KM in Bacillus subtilis: 0.03 mM for syringaldazine [Martins 2002]; 0.11 mM for 2,2'-azinobis(3-ethylbenzothiazoline-6-sulfonic acid) [Martins 2002]; thermodynamics of wild-type and mutant enzymes, overview [Durao 2006]; 0.008 mM for syringaldazine (pH 7.6, 37°C, mutant M502F) [Durao 2006]; 0.009 mM for syringaldazine (pH 7.6, 37°C, mutant M502L) [Durao 2006]; 0.01 mM for syringaldazine (pH 7.6, 37°C, wild-type enzyme) [Durao 2006]; 0.027 mM for K4(FeCN6) (pH 7.6, 37°C, mutant M502L) [Durao 2006]; 0.035 mM for 2,6-dimethoxyphenol (pH 7.6, 37°C, mutant M502F) [Durao 2006]; 0.049 mM for 2,2'-azinobis(3-ethylbenzothiazoline-6-sulfonic acid) (pH 7.6, 37°C, mutant M502F) [Durao 2006]; 0.06 mM for 2,6-dimethoxyphenol (pH 7.6, 37°C, wild-type enzyme) [Durao 2006]; 0.067 mM for K4(FeCN6) (pH 7.6, 37°C, mutant M502F) [Durao 2006]; 0.069 mM for K4(FeCN6) (pH 7.6, 37°C, wild-type enzyme) [Durao 2006]; 0.087 mM for 2,2'-azinobis(3-ethylbenzothiazoline-6-sulfonic acid) (pH 7.6, 37°C, wild-type enzyme) [Durao 2006]; 0.089 mM for 2,2'-azinobis(3-ethylbenzothiazoline-6-sulfonic acid) (pH 7.6, 37°C, mutant M502L) [Durao 2006]; 0.145 mM for 2,6-dimethoxyphenol (pH 7.6, 37°C, mutant M502L) [Durao 2006]; 0.018 mM for syringaldazine (pH 7, holoCotA) [Durao 2008a]; 0.056 mM for K4Fe(CN)6 (pH 3, holoCotA) [Durao 2008a]; 0.124 mM for 2,2'-azinobis(3-ethylbenzthiazoline-6-sulfonate) (pH 3, holoCotA) [Durao 2008a]; 0.216 mM for 2,6-dimethoxyphenol (pH 7, holoCotA) [Durao 2008a]; 0.018 mM for syringaldazine (pH 7.0, 25°C, wild-type CotA) [Durao 2008b]; 0.033 mM for syringaldazine (pH 7.0, 25°C, mutant L386A) [Durao 2008b]; 0.052 mM for syringaldazine (pH 8.0, 25°C, mutant I494A) [Durao 2008b]; 0.124 mM for 2,2'-azino-bis(3-ethyl-benzothiazoline-6-sulfonic acid) (pH 4.0, 25°C, wild-type CotA) [Durao 2008b]; 0.145 mM for 2,2'-azino-bis(3-ethyl-benzothiazoline-6-sulfonic acid) (pH 4.0, 25°C, mutant L386A) [Durao 2008b]; 0.227 mM for 2,6-dimethoxyphenol (pH 7.0, 25°C, wild-type CotA) [Durao 2008b]; 0.576 mM for 2,6-dimethoxyphenol (pH 7.0, 25°C, mutant L386A) [Durao 2008b]; 1.295 mM for 2,6-dimethoxyphenol (pH 9.0, 25°C, mutant I494A) [Durao 2008b]; 2.027 mM for 2,2'-azino-bis(3-ethyl-benzothiazoline-6-sulfonic acid) (pH 4.0, 25°C, mutant I494A) [Durao 2008b]
kcat in Bacillus subtilis: 0.01 s-1 for 2,6-dimethoxyphenol (pH 7.6, 37°C, mutant M502F) [Durao 2006]; 0.01 s-1 for syringaldazine (pH 7.6, 37°C, mutant M502F) [Durao 2006]; 0.26 s-1 for 2,2'-azinobis(3-ethylbenzothiazoline-6-sulfonic acid) (pH 7.6, 37°C, mutant M502F) [Durao 2006]; 1.55 s-1 for 2,6-dimethoxyphenol (pH 7.6, 37°C, mutant M502L) [Durao 2006]; 5.5 s-1 for K4(FeCN6) (pH 7.6, 37°C, mutant M502F) [Durao 2006]; 6.65 s-1 for 2,6-dimethoxyphenol (pH 7.6, 37°C, wild-type enzyme) [Durao 2006]; 7.4 s-1 for syringaldazine (pH 7.6, 37°C, mutant M502L) [Durao 2006]; 10.6 s-1 for 2,2'-azinobis(3-ethylbenzothiazoline-6-sulfonic acid) (pH 7.6, 37°C, mutant M502L) [Durao 2006]; 18.4 s-1 for syringaldazine (pH 7.6, 37°C, wild-type enzyme) [Durao 2006]; 20.9 s-1 for K4(FeCN6) (pH 7.6, 37°C, mutant M502L) [Durao 2006]; 22.4 s-1 for 2,2'-azinobis(3-ethylbenzothiazoline-6-sulfonic acid) (pH 7.6, 37°C, wild-type enzyme) [Durao 2006]; 54.5 s-1 for K4(FeCN6) (pH 7.6, 37°C, wild-type enzyme) [Durao 2006]; 29 s-1 for 2,6-dimethoxyphenol (pH 7, holoCotA) [Durao 2008a]; 80 s-1 for syringaldazine (pH 7, holoCotA) [Durao 2008a]; 322 s-1 for 2,2'-azinobis(3-ethylbenzthiazoline-6-sulfonate) (pH 3, holoCotA) [Durao 2008a]; 529 s-1 for K4Fe(CN)6 (pH 3, holoCotA) [Durao 2008a]; 3-6 s-1 for 2,6-dimethoxyphenol (pH 7.0, 25°C, wild-type CotA) [Durao 2008b]; 4.5 s-1 for 2,6-dimethoxyphenol (pH 9.0, 25°C, mutant I494A) [Durao 2008b]; 7.2 s-1 for 2,2'-azino-bis(3-ethyl-benzothiazoline-6-sulfonic acid) (pH 4.0, 25°C, mutant I494A) [Durao 2008b]; 9 s-1 for syringaldazine (pH 8.0, 25°C, mutant I494A) [Durao 2008b]; 13 s-1 for syringaldazine (pH 7.0, 25°C, mutant L386A) [Durao 2008b]; 17 s-1 for 2,6-dimethoxyphenol (pH 7.0, 25°C, mutant L386A) [Durao 2008b]; 52 s-1 for 2,2'-azino-bis(3-ethyl-benzothiazoline-6-sulfonic acid) (pH 4.0, 25°C, mutant L386A) [Durao 2008b]; 80 s-1 for syringaldazine (pH 7.0, 25°C, wild-type CotA) [Durao 2008b]; 322 s-1 for 2,2'-azino-bis(3-ethyl-benzothiazoline-6-sulfonic acid) (pH 4.0, 25°C, wild-type CotA) [Durao 2008b]
Specific activity in Bacillus subtilis: 1.52 µmol/min/mg (recombinant enzyme from Escherichia coli AH3517 cells grown under aerobic conditions) [Durao 2008a]; 228.2 µmol/min/mg (recombinant enzyme from Escherichia coli AH3517 cells grown under microaerobic conditions) [Durao 2008a]
Localisation in Bacillus subtilis: spore wall [Gupta 2010]
Source tissue in Bacillus subtilis: spore coat [Melo 2007]; endospore (spore-bound) [Guan 2018]
Variants in Bacillus subtilis: H497A (copper center, no significant changes) [Martins 2002]; M502L (copper center, no significant changes) [Martins 2002]; M502F (site-directed mutagenesis, the mutation of the weak so-called axial ligand of the T1 copper site leads to an increase in the redox potential by approximately 100 mV relative to that of the wild-type enzyme, the mutant shows 10% and 0.15-0.05% activity for the non-phenolic substrates and for the phenolic substrates, respectively, compared with the wild-type enzyme) [Durao 2006]; M502L (site-directed mutagenesis, the mutation of the weak so-called axial ligand of the T1 copper site leads to an increase in the redox potential by approximately 100 mV relative to that of the wild-type enzyme, the mutant exhibits a twofold to fourfold decrease in the kcat) [Durao 2006]; M502F mutations leads to an increase in the redox potential by approx. 100 mV, decrease in the catalytic efficiency, decrease in thermodynamic stability [Melo 2007]; M502L mutations leads to an increase in the redox potential by approx. 100 mV, decrease in the catalytic efficiency, decrease in thermodynamic stability [Melo 2007]; I494A (site-directed mutagenesis at a hydrophobic residue in the vicinity of the type 1 copper site, the replacement of Ile494 by an alanine residue leads to significant changes in the enzyme, the mutant shows differences in the type 1 as well as in the type 2 copper centre compared to the wild-type enzyme) [Durao 2008b]; L386A (the site-directed mutation of Leu386, a hydrophobic residue in the vicinity of the type 1 copper site, to an alanine residue appears to cause only very subtle alterations in the properties of the enzyme indicating minimal changes in the structure of the copper centres) [Durao 2008b]; M502F (replacement of Met502, which is weakly co-ordinating to the T1 copper, in CotA laccase by the non-co-ordinating residues leucine and phenylalanine allows the maintenance of the T1 copper geometry while causing an increase in the redox potential) [Durao 2008b]; M502L (replacement of Met502, which is weakly co-ordinating to the T1 copper, in CotA laccase by the non-co-ordinating residues leucine and phenylalanine allows the maintenance of the T1 copper geometry while causing an increase in the redox potential) [Durao 2008b]
Subunits in Bacillus subtilis: monomer (1 * 55000, SDS-PAGE, isoenzymes I and II) [Martins 2002]; structure analysis of wild-type and mutant enzymes, crystal structure [Durao 2006]
Molecular weight in Bacillus subtilis: 55000 Da (1 * 55000, SDS-PAGE, isoenzymes I and II) [Martins 2002]; 58500 Da [Guan 2018]
pH optimum in Bacillus subtilis: 3 (or less, substrate 2,2'-azinobis(3-ethylbenzothiazoline-6-sulfonic acid)) [Martins 2002]; 7 (substrate syringaldazine) [Martins 2002]; 7.6 (assay at) [Durao 2006]; 4 (substrate 2,2'-azinobis(3-ethylbenzo-6-thiazolinesulfonic) acid, wild-type enzyme and mutant enzymes) [Durao 2008b]; 7 (substrate 2,6-dimethoxyphenol, assay at for the wild-type enzyme and the L386A mutant) [Durao 2008b]; 7.6 (redox titration assay at) [Durao 2008b]; 8-9 (for the I494A mutant) [Durao 2008b]; 4-6 (assay at, depending on the substrate) [Gupta 2010]; 5 (substrate: 2,2'-azino-bis(3-ethylbenzothiazoline-6-sulfonic acid)) [Guan 2018]
pH range in Bacillus subtilis: pH profiles of wild-type and mutant enzymes [Durao 2008b]

References:
[Martins 2002] Martins, L.O.; Soares, C.M.; Pereira, M.M.; Teixeira, M.; Costa, T.; Jones, G.H.; Henriques, A.O. Molecular and biochemical characterization of a highly stable bacterial laccase that occurs as a structural component of the Bacillus subtilis endospore coat (2002), J. Biol. Chem., 277, 18849-18859.
[Durao 2006] Durao, P.; Bento, I.; Fernandes, A.T.; Melo, E.P.; Lindley, P.F.; Martins, L.O. Perturbations of the T1 copper site in the CotA laccase from Bacillus subtilis: structural, biochemical, enzymatic and stability studies (2006), J. Biol. Inorg. Chem., 11, 514-526.
[Li 2007] Li, X.; Wei, Z.; Zhang, M.; Peng, X.; Yu, G.; Teng, M.; Gong, W. Crystal structures of E. coli laccase CueO at different copper concentrations (2007), Biochem. Biophys. Res. Commun., 354, 21-26.
[Melo 2007] Melo, E.P.; Fernandes, A.T.; Durao, P.; Martins, L.O. Insight into stability of CotA laccase from the spore coat of Bacillus subtilis (2007), Biochem. Soc. Trans., 35, 1579-1582.
[Durao 2008a] Durao, P.; Chen, Z.; Fernandes, A.T.; Hildebrandt, P.; Murgida, D.H.; Todorovic, S.; Pereira, M.M.; Melo, E.P.; Martins, L.O. Copper incorporation into recombinant CotA laccase from Bacillus subtilis: characterization of fully copper loaded enzymes (2008), J. Biol. Inorg. Chem., 13, 183-193.
[Komori 2009] Komori, H.; Miyazaki, K.; Higuchi, Y. Crystallization and preliminary X-ray diffraction analysis of a putative two-domain-type laccase from a metagenome (2009), Acta Crystallogr. Sect. F, 65, 264-266.
[Durao 2008b] Durao, P.; Chen, Z.; Silva, C.S.; Soares, C.M.; Pereira, M.M.; Todorovic, S.; Hildebrandt, P.; Bento, I.; Lindley, P.F.; Martins, L.O. Proximal mutations at the type 1 copper site of CotA laccase: spectroscopic, redox, kinetic and structural characterization of I494A and L386A mutants (2008), Biochem. J., 412, 339-346.
[Gupta 2010] Gupta, N.; Farinas, E. Directed evolution of CotA laccase for increased substrate specificity using Bacillus subtilis spores (2010), Protein Eng., 23, 679-682.
[Qiao 2017] Qiao, W.; Chu, J.; Ding, S.; Song, X.; Yu, L. Characterization of a thermo-alkali-stable laccase from Bacillus subtilis cjp3 and its application in dyes decolorization (2017), J. Environ. Sci. Health A, 52, 710-717 .
[Kumari 2018] Kumari, A.; Kishor, N.; Guptasarma, P. Characterization of a mildly alkalophilic and thermostable recombinant Thermus thermophilus laccase with applications in decolourization of dyes (2018), Biotechnol. Lett., 40, 285-295 .
[Miyazaki 2005] Miyazaki, K. A hyperthermophilic laccase from Thermus thermophilus HB27 (2005), Extremophiles, 9, 415-425 .
[Komori 2016] Komori, H.; Kataoka, K.; Tanaka, S.; Matsuda, N.; Higuchi, Y.; Sakurai, T. Exogenous acetate ion reaches the type II copper centre in CueO through the water-excretion channel and potentially affects the enzymatic activity (2016), Acta Crystallogr. Sect. F, 72, 558-563 .
[Kajikawa 2012] Kajikawa, T.; Kataoka, K.; Sakurai, T. Modifications on the hydrogen bond network by mutations of Escherichia coli copper efflux oxidase affect the process of proton transfer to dioxygen leading to alterations of enzymatic activities (2012), Biochem. Biophys. Res. Commun., 422, 152-156 .
[Kataoka 2013] Kataoka, K.; Kogi, H.; Tsujimura, S.; Sakurai, T. Modifications of laccase activities of copper efflux oxidase, CueO by synergistic mutations in the first and second coordination spheres of the type I copper center (2013), Biochem. Biophys. Res. Commun., 431, 393-397 .
[Kataoka 2011] Kataoka, K.; Hirota, S.; Maeda, Y.; Kogi, H.; Shinohara, N.; Sekimoto, M.; Sakurai, T. Enhancement of laccase activity through the construction and breakdown of a hydrogen bond at the type I copper center in Escherichia coli CueO and the deletion mutant Deltaalpha5-7 CueO (2011), Biochemistry, 50, 558-565 .
[Djoko 2010] Djoko, K.Y.; Chong, L.X.; Wedd, A.G.; Xiao, Z. Reaction mechanisms of the multicopper oxidase CueO from Escherichia coli support its functional role as a cuprous oxidase (2010), J. Am. Chem. Soc., 132, 2005-2015 .
[Kim 2001] Kim, C.; Lorenz, W.; Hoopes, J.; Dean, J. Oxidation of phenolate siderophores by the multicopper oxidase encoded by the Escherichia coli yacK gene (2001), J. Bacteriol., 183, 4866-4875 .
[Kataoka 2007] Kataoka, K.; Komori, H.; Ueki, Y.; Konno, Y.; Kamitaka, Y.; Kurose, S.; Tsujimura, S.; Higuchi, Y.; Kano, K.; Seo, D.; Sakurai, T. Structure and function of the engineered multicopper oxidase CueO from Escherichia coli - deletion of the methionine-rich helical region covering the substrate-binding site (2007), J. Mol. Biol., 373, 141-152 .
[Cortes 2015] Cortes, L.; Wedd, A.G.; Xiao, Z. The functional roles of the three copper sites associated with the methionine-rich insert in the multicopper oxidase CueO from E. coli (2015), Metallomics, 7, 776-785 .
[Wang 2018] Wang, H.; Liu, X.; Zhao, J.; Yue, Q.; Yan, Y.; Gao, Z.; Dong, Y.; Zhang, Z.; Fan, Y.; Tian, J.; Wu, N.; Gong, Y. Crystal structures of multicopper oxidase CueO G304K mutant structural basis of the increased laccase activity (2018), Sci. Rep., 8, 14252 .
[Zhang 2021b] Zhang, Y.; Dai, Z.; Zhang, S.; Yang, X. The catalytic properties of Thermus thermophilus SG0.5JP17-16 laccase were regulated by the conformational dynamics of pocket loop 6 (2021), Biochim. Biophys. Acta Gen. Subj., 1865, 129872 .
[Khatami 2022] Khatami, S.H.; Vakili, O.; Movahedpour, A.; Ghesmati, Z.; Ghasemi, H.; Taheri-Anganeh, M. Laccase Various types and applications (2022), Biotechnol. Appl. Biochem., FEHLT, 0000 .
[Guan 2018] Guan, Z.B.; Luo, Q.; Wang, H.R.; Chen, Y.; Liao, X.R. Bacterial laccases promising biological green tools for industrial applications (2018), Cell. Mol. Life Sci., 75, 3569-3592 .
[BRENDA reference 765102] BRENDA reference 765102